Relations of Homo sapiens UTP11 in Comparative Toxicogenomics Database, through Pathway Commons
Pathway Commons computed the links between genes from records about chemicals. Many just mean that two genes share a chemical or a treatment in the cited papers.

UTP11 has its expression controlled by INS [PMID 28628672].
UTP11 has its state changed by AQP7 [PMID 11972053, 32406909]; AQP9 [PMID 11972053, 19341753, 32406909]; AS3MT [PMID 28537708, 32406909]; CTSL [PMID 23968587, 32406909]; GSTO1 [PMID 16930657, 32406909]; OGA; PNP [PMID 12928150, 19248796, 32406909]; SLCO1B1 [PMID 16479312, 32406909].
UTP11 is affected by 3-isobutyl-1-methyl-7H-xanthine [PMID 28628672]; 4,4'-sulfonyldiphenol [PMID 28628672]; Copper [PMID 24690739]; FR900359 [PMID 37730182]; Resveratrol [PMID 23557933]; Selenium [PMID 19244175]; Vitamin E [PMID 19244175]; all-trans-retinoic acid [PMID 33167477]; aristolochic acid A [PMID 33212167]; arsenite(3-) [PMID 32406909]; bisphenol A [PMID 25181051, 29275510, 33221593]; copper(II) chloride [PMID 17211630]; copper(II) oxide [PMID 22077320]; copper(II) sulfate [PMID 19549813]; cyclosporin A [PMID 20106945, 25562108]; dexamethasone [PMID 28628672]; disulfiram [PMID 24690739]; enzyme inhibitor [PMID 23301498]; hydroquinone O-beta-D-glucopyranoside [PMID 17103032]; indometacin [PMID 28628672]; kojic acid [PMID 16595896]; ozone [PMID 35430440]; paracetamol [PMID 21420995]; piroxicam [PMID 21858171]; ribonucleotide.
UTP11 is affected by silicon dioxide [PMID 25895662]; valproic acid [PMID 25979313].
UTP11 is in a complex with G3BP1.